chermesin D (cpd39114) in ModelSEED biochemistry

formula C25H33O5, charge -1; SMILES CC1=C2O[C@@]3(C[C@]2(C)C(C)=C(C(=O)[O-])C1=O)[C@@H](C)CC[C@H]1C(C)(C)C(=O)CC[C@@]13C; InChIKey YBYNSKQXIRSCQF-CQOOHDILSA-M

ChEBI 156464

Formed in:
- Sulfur-Acceptors + asnovolin H <=> 2 H+ + Donor-H2 + chermesin D (rxn56226)
Consumed in:
- O2 + 2 H+ + Donor-H2 + chermesin D <=> H2O + Sulfur-Acceptors + asnovolin I (rxn56227)
- S-Adenosyl-L-methionine + chermesin D <=> S-Adenosyl-homocysteine + chermesin D methyl ester (rxn56229)